HDAC4-ERK2 complex

Organism: Homo sapiens

Subunits
Histone deacetylase 4 (HDAC4, UniProt P56524), EC 3.5.1.98. Responsible for the deacetylation of lysine residues on the N-terminal part of the core histones (H2A, H2B, H3 and H4). Histone deacetylation gives a tag for epigenetic repression and plays an important role in transcriptional regulation, cell cycle progression and developmental events. Histone deacetylases act via the formation of large multiprotein complexes. Involved in muscle maturation via its interaction with the myocyte enhancer factors such as MEF2A, MEF2C and MEF2D
Mitogen-activated protein kinase 1 (MAPK1, UniProt P28482), EC 2.7.11.24. Acts as a transcriptional repressor. Binds to a [GC]AAA[GC] consensus sequence. Repress the expression of interferon gamma-induced genes. Seems to bind to the promoter of CCL5, DMP1, IFIH1, IFITM1, IRF7, IRF9, LAMP3, OAS1, OAS2, OAS3 and STAT1. Transcriptional activity is independent of kinase activity